SOX9-AS1 (Homo sapiens): relations recorded in Comparative Toxicogenomics Database

SOX9-AS1 is affected by Aflatoxin B2 alpha [PMID 30157460]; BKM120 [PMID 36139627]; O-methyleugenol [PMID 32234424]; acrylamide [PMID 32763439]; aflatoxin B1 [PMID 30157460, 32234424]; benzo[a]pyrene [PMID 32234424]; butanal [PMID 26079696]; nickel atom [PMID 24768652, 25583101]; silicon dioxide [PMID 25895662]; sotorasib [PMID 36139627]; trametinib [PMID 36139627].